Pathway figure: Store-Operated Calcium Channels Contribute to Remifentanil-Induced Postoperative Hyperalgesia via Phosphorylation of CaMKIIA in Rats
Paper: Store-Operated Calcium Channels Contribute to Remifentanil-Induced Postoperative Hyperalgesia via Phosphorylation of CaMKIIα in Rats. Zhenhui Zhou, et al. J Pain Res. 2021;14:3289-3299. PMC8536888, F6

Caption: Probable signaling pathway for RIH.
